Reaction catalysed:
- [(1->4)-beta-D-xylan](n) + UDP-alpha-D-xylose = [(1->4)-beta-D-xylan](n+1) + UDP + H(+)
Rhea reactions: [(1->4)-beta-D-xylan](n) + UDP-alpha-D-xylose = [(1->4)-beta-D-xylan](n+1) + UDP + H(+) (RHEA:15289)

Swiss-Prot proteins (2 in 1 organisms):
- Arabidopsis thaliana (Mouse-ear cress): IRX14 (Q8L707), IRX9 (Q9ZQC6)

This is EC 2.4.2.24, 1,4-beta-D-xylan synthase.
Class: Transferases (EC 2.-.-.-) > Glycosyltransferases (EC 2.4.-.-) > Pentosyltransferases (EC 2.4.2.-)
Comments:
- Formerly EC 2.4.1.72.
